Squalene synthase (ERG9, YHR190W, UniProt P29704); also called SQS, SS, FPP:FPP farnesyltransferase, Farnesyl-diphosphate farnesyltransferase

Organism: Saccharomyces cerevisiae S288C
EC: 2.5.1.21
Location: Endoplasmic reticulum membrane; Multi-pass membrane protein
General function: Involved in transferase activity
Specific function: May regulate the flux of isoprene intermediates through the sterol pathway. Squalene synthase is crucial for balancing the incorporation of farnesyl diphosphate (FPP) into sterol and nonsterol isoprene synthesis. ERG9 is also essential for cell growth in yeast

Reactions:
Farnesyl pyrophosphate + NADPH => squalene + NADP + Pyrophosphate
2-trans,6-trans-farnesyl diphosphate + NADPH + hydron => NADP + squalene + Pyrophosphate

Pathways:
Cholesterol biosynthesis and metabolism CE(10:0) (PW002545); Cholesterol biosynthesis and metabolism CE(12:0) (PW002548); Cholesterol biosynthesis and metabolism CE(14:0) (PW002544); Cholesterol biosynthesis and metabolism CE(16:0) (PW002550); Cholesterol biosynthesis and metabolism CE(18:0) (PW002551); Steroid biosynthesis (ec00100)

Metabolites:
Pyrophosphate; Farnesyl pyrophosphate; 2-trans,6-trans-farnesyl diphosphate; NADPH; NADP; squalene; presqualene diphosphate; hydron

Gene Ontology:
Component: cell part; membrane part; intrinsic to membrane; integral to membrane
Function: farnesyltranstransferase activity; farnesyl-diphosphate farnesyltransferase activity; catalytic activity; transferase activity; transferase activity, transferring alkyl or aryl (other than methyl) groups; prenyltransferase activity
Process: metabolic process; biosynthetic process; primary metabolic process; lipid metabolic process; lipid biosynthetic process

References:
PMID 1807826, PMID 2068081, PMID 8091229, PMID 14562106